Organism: Plasmodium falciparum 3D7
Source: Malaria Parasite Metabolic Pathways (MPMP)

Roles in the map and the genes that fill them:
- Derlin1: PF3D7_1468500 (derlin-1)
- gp78 (EC 2.3.2.2): PF3D7_0921000 (ubiquitin-conjugating enzyme E2, putative)
- Hrd1 (EC 6.3.2.19): PF3D7_1422500 (ERAD-associated E3 ubiquitin-protein ligase HRD1)
- N (Npl14): PF3D7_0507700 (nuclear protein localization protein 4, putative)
- p97: PF3D7_0619400 (cell division cycle protein 48 homologue, putative)
- p97 (EC 3.6.4.6): PF3D7_0711000 (AAA family ATPase, CDC48 subfamily)
- S: PF3D7_1014600 (transcriptional coactivator ADA2)
- U (Ufd1): PF3D7_0524800 (ubiquitin fusion degradation protein 1, putative); PF3D7_0916500 (ubiquitin fusion degradation protein 1); PF3D7_1418000 (ubiquitin fusion degradation protein UFD1, putative)

This is the pathway gp78 and Hrd1-mediated ERAD pathways

Category: Physiology > Intracellular traffic
